Curated chemical-gene interactions, Comparative Toxicogenomics Database (part 1 of 2)
Organism: Mus musculus

The compound results in decreased expression of mRNA:
- Abhd11, Adap1, Adgrg1, Alg9, Ampd2, Angpt1, Angptl4, Apex1, Arhgef18, Atad3a, Atic, B4galnt1, Bag2, Bcap29, Bex6, Bri3bp, Btk, Carm1, Cbfa2t3, Ccl3, Ccl4, Ccl9, Ccr1, Ccr2, Cd14, Cd180, Cd200r4, Cd28, Cd300lb, Cd33, Cd93, Cdca7, Cdca7l, Chchd4, Chdh, Chst13, Cldn15, Clec12a, Clec4d, Clec4e, Cluh, Csf1r, Ctps1, Dctd, Dgkg, Dio2, Dkc1, Dnmt3l, Dok2, Dph5, Ebi3, Eef2k, Elk3, Emilin1, Erg, Evl, Exosc1, F10, Fastkd2, Fcgr2b, Fcgr4, Fgl2, Fkbp11, Fli1, Gar1, Gbp3, Gfi1, Gfi1b, Gnl3, Gpatch4, Gpr141, Gpr84, Gria3, Grwd1, Gypc, Hao1, Heatr1, Hnrnpd, Hpgd, Hsd11b1, Ifrd2, Ift57, Igf1r, Igfbp4, Il18rap, Ipo4, Jade1, Kat2a, Kcnn4, Kit, Lhfpl2, Lmo2, Ltb4r1, Magohb, Map4k1, Mcrip2, Mdn1, Mefv, Mettl1, Mfng, Mlkl, Mmachc, Mrps18b, Ms4a3, Ms4a6c, Mvb12b, Myb, Mybbp1a, Naf1, Nat10, Ndufaf4, Nhsl2, Nle1, Nol8, Nolc1, Nop16, Nop2, Nsun2, Palm, Parp8, Pecam1, Pik3ip1, Pilra, Pilrb1, Pilrb2, Plcb2, Plpp5, Plppr3, Polr1a, Polr1b, Pomt1, Ppan, Ppp1r14b, Pprc1, Pus7, Pwp2, Rasgrp2, Rftn1, Rpp38, Rps27, Rrp15, Rrp1b, Rrp9, Rrs1, Ruvbl1, Ruvbl2, Sema4a, Serpinb1a, Serpinb1b, Serpinb1c (PMID 25982114)
- Sh2d3c, Shmt1, Sla, Slc19a1, Slc29a1, Smco4, Smyd2, Smyd5, Snord73b, Sp110, Spi1, Srm, St14, Susd1, Tap2, Tarbp1, Tbkbp1, Tcof1, Tfec, Thbs1, Tifab, Timm10, Timm9, Tm7sf3, Tma16, Tmem229b, Tmem40, Tns3, Tomm40l, Trem3, Trmt61a, Tspan4, Tsr1, Ttc27, Ubash3a, Unc13d, Ung, Utp20, Wdr12, Wdr4, Wdr43, Wdr46, Wdr77, Ydjc, Zbtb12 (PMID 25982114)
- Acot11, Acta1, Acta2, Actg2, Adamts12, Adgrd1, Ak1, Aldh1a2, Aldh1l1, Ankrd55, Arhgef40, Atp9a, C1qtnf12, C1qtnf5, Cavin3, Ccdc80, Cck, Ccn4, Ccn5, Cd276, Cdh11, Cdh3, Cdh6, Cercam, Cgref1, Cmbl, Cnn1, Col12a1, Col15a1, Col16a1, Col1a1, Col3a1, Col5a3, Col6a2, Col6a3, Colec10, Crabp1, Crispld2, Cthrc1, Des, Dnm3os, Dpep1, Eln, Erfe, Esrp2, Etfbkmt, Etv4, Fkbp10, Fkbp14, Fmod, Fndc1, Folr1, Foxc2, Fst, Fstl3, Gask1b, Gdf6, Gjb3, Gpr176, Gpr39, Gpx3, Grem1, Has2, Hebp2, Hs6st2, Hspb2, Hspb7, Htra3, Igf2, Irag1, Islr, Itga5, Itgb4, Ivl, Jph2, Kcne4, Lce1g, Lgalsl, Lmod1, Lox, Loxl3, Loxl4, Lpar1, Ltbp1, Ltbp2, Map1b, Mark1, Mical1, Mmp10, Mmp2, Mmp23, Mrap, Myh11, Myl9, Naalad2, Ncam1, Ndrg2, Nexn, Nfatc4, P2ry14, Palld, Parm1, Pdgfb, Pdgfc, Pdgfd, Pdgfrb, Pdgfrl, Pla1a, Plp2, Plscr2, Postn, Ppp1r14a, Prss23, Psrc1, Ptgs2, Rbm46, Rcn3, Rgs4, Rnf150, Sardh, Serpinb9b, Serpine1, Serpine2, Serpinf1, Sertad4, Slc1a6, Slc2a10, Slc38a4, Slc39a13, Smarcd3, Specc1, Spon2, Srpx2, Syt13, Tgfb2, Tgfb3, Thsd7a, Thy1, Timp1, Timp3, Tmem45a, Tspan2, Wnt4, Wnt5a (PMID 26644586)
- Cd2, Cd52, Cd69, Cd74, Cdc6, Cdk2, Cdt1, Dbf4, H2-Aa, H2-Ab1, H2-Eb1, Igfbp2, Mcm10, Mcm2, Mcm3, Mcm4, Mcm6, Mcm7, Pola2, Pole, Rpa1, Rpa2, Rpa3, Slamf9 (PMID 26941288)
- Ccnd1, Ccnd2, Cdk6, Gli1, Gli2, Hhip, Ptch1 (PMID 24973920)
- Arc, Fos, Gria1, Nr4a1 (PMID 26301327)
- Lefty1, Lefty2, Nanog (PMID 25393219)
- Fbxo32, Mstn (PMID 23752591)
- Bdnf (PMID 26558777)
- Fosl1 (PMID 25944566)
- Mcm5 (PMID 26911376)
- Myc (PMID 21814200)
- Mycn (PMID 24297863)
- Runx2 (PMID 24646477)

The compound results in increased expression of mRNA:
- Ceacam16, Ctdsp2, Ddhd1, Defb25, Dmac2l, Eif4a2, Eif4g1, Emc9, Ghrl, Mast3, Meaf6, Nup58, Pcgf5, Rabggtb, Rhbdl1, Rras, Scarna3a, Scarna8, Snora41, Snord42a, Snord71, Tbce, Them4, Wdfy4, Zfp81 (PMID 25890327)
- Ddx39b, Dis3l2, H1f2, Nsrp1, Rnf19a, Rttn, S100a8, Slc9a1, Tacc1 (PMID 26582142)
- Cdc7, Hba-a1, Prim1, Prim2 (PMID 26941288)
- Fos, Fosb (PMID 26558777)
- Cdkn1a (PMID 24646477)

The compound affects the expression of mRNA:
- Gpr137c, H1f2, H2ac23, H2bc4, H2bc8, H3c13, H3c4, H4c17, Hexim1, Itih1, Kat2a, Peg3, Tnfrsf26 (PMID 27440272)
- Bach2, Bcl6, Irf8, Pax5 (PMID 25656449)
- Myc (PMID 24394663)

The compound results in decreased expression of protein:
- Erg, Fli1, Myb, Spi1 (PMID 25982114)
- E2f1, Mki67 (PMID 25174395)
- Gli1, Gli2 (PMID 24973920)
- Mcm7, Mdm2 (PMID 23430699)
- Bdnf (PMID 26558777)
- Gria1 (PMID 26301327)
- Mstn (PMID 23752591)
- Myc (PMID 25053825)
- Mycn (PMID 24297863)

The compound affects the expression of protein:
- Ccnd1, Cdk4, E2f3, Hexim1, Kat2a, Myc (PMID 27440272)
- Ifng, Il10, Il17a, Il1b, Il6, Tnfsf13b (PMID 26590112)
- Bcl6 (PMID 25656449)

The compound affects the expression of:
- Apex1, Cdk4, Fbl, Tk1 (PMID 24394663)
- Bcl2, Bcl2l1, Bcl2l11 (PMID 27406984)

The compound results in increased expression of protein:
- Bcl2l11, Hexim1 (PMID 25053825)
- Sirt1 (PMID 26212199)

The compound results in decreased activity of protein:
- Brd4 (PMID 25383670)

The compound results in increased cleavage of protein:
- Casp3 (PMID 23430699)

The compound affects the phosphorylation of protein:
- Rb1 (PMID 27440272)

Interactions in context:
- the compound inhibits the reaction [Lipopolysaccharides results in increased expression of ACOD1 mRNA] (PMID 25890327, 26582142)
- the compound inhibits the reaction [TNFSF11 protein results in increased expression of ACP5 mRNA] (PMID 24799421)
- the compound inhibits the reaction [Carbon Tetrachloride results in increased expression of ACTA2 mRNA] (PMID 26644586)
- the compound promotes the reaction [AFF4 protein binds to MYC promoter] (PMID 24466310)
- the compound inhibits the reaction [[KRAS mutant form co-treated with TRP53 mutant form] results in increased phosphorylation of AKT1 protein] (PMID 26390243)
- the compound inhibits the reaction [[KRAS protein mutant form co-treated with Ceruletide] results in increased phosphorylation of AKT1 protein] (PMID 26390243)
- the compound inhibits the reaction [Lipopolysaccharides results in increased expression of AOAH mRNA] (PMID 25890327)
- the compound inhibits the reaction [BDNF protein promotes the reaction [BRD4 protein binds to ARC promoter]] (PMID 26301327)
- the compound inhibits the reaction [BDNF protein results in increased expression of ARC mRNA] (PMID 26301327)
- the compound inhibits the reaction [BDNF protein results in increased expression of ARC protein] (PMID 26301327)
- BCL2 protein affects the susceptibility to the compound (PMID 27406984)
- the compound inhibits the reaction [[Lipopolysaccharides co-treated with IL4 protein] results in increased expression of BCL6 protein] (PMID 25656449)
- the compound inhibits the reaction [BDNF protein promotes the reaction [BRD4 protein binds to FOS promoter]] (PMID 26301327)
- the compound inhibits the reaction [BDNF protein promotes the reaction [BRD4 protein binds to NR4A1 promoter]] (PMID 26301327)
- the compound inhibits the reaction [BDNF protein results in increased expression of FOS mRNA] (PMID 26301327)
- the compound inhibits the reaction [BDNF protein results in increased expression of NR4A1 mRNA] (PMID 26301327)
- the compound inhibits the reaction [Cocaine promotes the reaction [BRD4 protein binds to BDNF promoter]] (PMID 26558777)
- the compound inhibits the reaction [Cocaine results in increased expression of BDNF mRNA] (PMID 26558777)
- the compound inhibits the reaction [IL3 protein promotes the reaction [BRD2 protein binds to CISH promoter]] (PMID 25769527)
- the compound inhibits the reaction [IL3 protein promotes the reaction [BRD2 protein binds to OSM promoter]] (PMID 25769527)
- the compound inhibits the reaction [lipopolysaccharide, Escherichia coli O111 B4 promotes the reaction [BRD2 protein binds to CCNA2 promoter]] (PMID 24319289)
- the compound inhibits the reaction [lipopolysaccharide, Escherichia coli O111 B4 promotes the reaction [BRD2 protein binds to IL6 promoter]] (PMID 23420887)
- the compound inhibits the reaction [lipopolysaccharide, Escherichia coli O111 B4 promotes the reaction [BRD2 protein binds to TNF promoter]] (PMID 23420887)
- BRD4 mutant form inhibits the reaction [the compound inhibits the reaction [PKD1 gene mutant form results in decreased expression of CDKN1A mRNA]] (PMID 25877301)
- the compound inhibits the reaction [BRD4 protein binds to CEBPA enhancer] (PMID 26117538)
- the compound inhibits the reaction [BRD4 protein binds to CEBPA gene] (PMID 26117538)
- the compound inhibits the reaction [BRD4 protein binds to GLI1 promoter] (PMID 24973920)
- the compound inhibits the reaction [BRD4 protein binds to GLI2 promoter] (PMID 24973920)
- the compound inhibits the reaction [BRD4 protein binds to PPARG enhancer] (PMID 26117538)
- the compound inhibits the reaction [BRD4 protein binds to PPARG gene] (PMID 26117538)
- the compound inhibits the reaction [FAS gene mutant form results in increased expression of BRD4 protein] (PMID 26590112)
- the compound inhibits the reaction [IFNB1 protein promotes the reaction [BRD4 protein binds to IFIT1 promoter]] (PMID 23589332)
- the compound inhibits the reaction [IFNB1 protein promotes the reaction [BRD4 protein binds to ISG15 promoter]] (PMID 23589332)
- the compound inhibits the reaction [IFNB1 protein promotes the reaction [BRD4 protein binds to MX1 promoter]] (PMID 23589332)
- the compound inhibits the reaction [[KRAS mutant form co-treated with TRP53 mutant form] results in increased expression of BRD4 protein] (PMID 26390243)
- the compound inhibits the reaction [[KRAS protein mutant form co-treated with Ceruletide] results in increased expression of BRD4 protein] (PMID 26390243)
- the compound inhibits the reaction [lipopolysaccharide, Escherichia coli O111 B4 promotes the reaction [BRD4 protein binds to IL6 promoter]] (PMID 23420887)
- the compound inhibits the reaction [lipopolysaccharide, Escherichia coli O111 B4 promotes the reaction [BRD4 protein binds to TNF promoter]] (PMID 24799421)
- the compound inhibits the reaction [PDK1 gene mutant form promotes the reaction [BRD4 protein binds to MYC promoter]] (PMID 25877301)
- the compound inhibits the reaction [[SP11 protein co-treated with FLI1 protein co-treated with ERG protein co-treated with CEBPB protein co-treated with MYB protein co-treated with BRD4 protein] binds to BTK enhancer] (PMID 25982114)
- the compound inhibits the reaction [[SP11 protein co-treated with FLI1 protein co-treated with ERG protein co-treated with CEBPB protein co-treated with MYB protein co-treated with BRD4 protein] binds to BTK promoter] (PMID 25982114)
- the compound inhibits the reaction [[SP11 protein co-treated with FLI1 protein co-treated with ERG protein co-treated with CEBPB protein co-treated with MYB protein co-treated with BRD4 protein] binds to CCL4 enhancer] (PMID 25982114)
- the compound inhibits the reaction [[SP11 protein co-treated with FLI1 protein co-treated with ERG protein co-treated with CEBPB protein co-treated with MYB protein co-treated with BRD4 protein] binds to CCL4 promoter] (PMID 25982114)
- the compound inhibits the reaction [[SP11 protein co-treated with FLI1 protein co-treated with ERG protein co-treated with CEBPB protein co-treated with MYB protein co-treated with BRD4 protein] binds to FCGR2B enhancer] (PMID 25982114)
- the compound inhibits the reaction [[SP11 protein co-treated with FLI1 protein co-treated with ERG protein co-treated with CEBPB protein co-treated with MYB protein co-treated with BRD4 protein] binds to FCGR2B promoter] (PMID 25982114)
- the compound inhibits the reaction [[SP11 protein co-treated with FLI1 protein co-treated with ERG protein co-treated with CEBPB protein co-treated with MYB protein co-treated with BRD4 protein] binds to PECAM1 enhancer] (PMID 25982114)
- the compound inhibits the reaction [[SP11 protein co-treated with FLI1 protein co-treated with ERG protein co-treated with CEBPB protein co-treated with MYB protein co-treated with BRD4 protein] binds to PECAM1 promoter] (PMID 25982114)
- the compound inhibits the reaction [TNFSF11 protein promotes the reaction [BRD4 protein binds to FOS promoter]] (PMID 24799421)
- the compound inhibits the reaction [TNFSF11 protein promotes the reaction [BRD4 protein binds to NFATC1 promoter]] (PMID 24799421)
- [KRAS gene mutant form results in increased susceptibility to the compound] which results in increased expression of BRD4 protein (PMID 24045185)
- STK11 gene mutant form affects the reaction [[KRAS gene mutant form results in increased susceptibility to the compound] which results in increased expression of BRD4 protein] (PMID 24045185)
- the compound inhibits the reaction [[SP11 protein co-treated with FLI1 protein co-treated with ERG protein co-treated with CEBPB protein co-treated with MYB protein] results in increased expression of BTK mRNA] (PMID 25982114)
- the compound inhibits the reaction [Lipopolysaccharides results in increased expression of C3 mRNA] (PMID 25890327)
- the compound inhibits the reaction [Lipopolysaccharides results in increased expression of CCL12 mRNA] (PMID 25890327, 26582142)
- the compound inhibits the reaction [lipopolysaccharide, Escherichia coli O111 B4 results in increased expression of CCL2 mRNA] (PMID 24799421)
- the compound inhibits the reaction [lipopolysaccharide, Escherichia coli O111 B4 results in increased expression of CCL2 protein] (PMID 23420887)
- the compound inhibits the reaction [lipopolysaccharide, Escherichia coli O111 B4 results in increased secretion of CCL2 protein] (PMID 23420887)
- the compound inhibits the reaction [Lipopolysaccharides results in increased expression of CCL2 mRNA] (PMID 25890327, 26582142)
- the compound inhibits the reaction [Lipopolysaccharides results in increased expression of CCL22 mRNA] (PMID 26582142)
- the compound inhibits the reaction [lipopolysaccharide, Escherichia coli O111 B4 results in increased expression of CCL3 mRNA] (PMID 24799421)
- the compound inhibits the reaction [lipopolysaccharide, Escherichia coli O111 B4 results in increased expression of CCL4 mRNA] (PMID 24799421)
- the compound inhibits the reaction [Lipopolysaccharides results in increased expression of CCL4 mRNA] (PMID 25890327)
- the compound inhibits the reaction [[SP11 protein co-treated with FLI1 protein co-treated with ERG protein co-treated with CEBPB protein co-treated with MYB protein] results in increased expression of CCL4 mRNA] (PMID 25982114)
- the compound inhibits the reaction [Lipopolysaccharides results in increased expression of CCL5 mRNA] (PMID 26582142)
- the compound inhibits the reaction [Lipopolysaccharides results in increased expression of CCL7 mRNA] (PMID 25890327)
- the compound inhibits the reaction [IFNB1 protein promotes the reaction [CDK9 protein binds to IFIT1 promoter]] (PMID 23589332)
- the compound inhibits the reaction [IFNB1 protein promotes the reaction [CDK9 protein binds to ISG15 promoter]] (PMID 23589332)
- the compound inhibits the reaction [IFNB1 protein promotes the reaction [CDK9 protein binds to MX1 promoter]] (PMID 23589332)
- the compound inhibits the reaction [PKD1 gene mutant form results in decreased expression of CDKN1A mRNA] (PMID 25877301)
- MYC protein inhibits the reaction [the compound inhibits the reaction [PKD1 gene mutant form results in decreased expression of CDKN1A mRNA]] (PMID 25877301)
- CDKN1C protein results in increased susceptibility to [the compound co-treated with Vorinostat] (PMID 26390243)
- [the compound co-treated with Vorinostat] affects the expression of CDKN1C mRNA (PMID 26390243)
- [the compound co-treated with Vorinostat] affects the expression of CDKN1C protein (PMID 26390243)
- the compound inhibits the reaction [[INS1 protein co-treated with Dexamethasone co-treated with 1-Methyl-3-isobutylxanthine co-treated with Troglitazone] results in increased expression of CEBPA protein] (PMID 26117538)
- the compound inhibits the reaction [[INS1 protein co-treated with Dexamethasone co-treated with 1-Methyl-3-isobutylxanthine] results in increased expression of CEBPA mRNA] (PMID 26972250)
- the compound inhibits the reaction [JMJD6 protein binds to CEBPA enhancer] (PMID 26117538)
- the compound inhibits the reaction [JMJD6 protein binds to CEBPA gene] (PMID 26117538)
- the compound inhibits the reaction [POLR2E protein binds to CEBPA enhancer] (PMID 26117538)
- the compound inhibits the reaction [POLR2E protein binds to CEBPA gene] (PMID 26117538)
- the compound inhibits the reaction [Rosiglitazone promotes the reaction [[INS1 protein co-treated with Dexamethasone co-treated with 1-Methyl-3-isobutylxanthine] results in increased expression of CEBPA mRNA]] (PMID 26972250)
- the compound inhibits the reaction [[SP11 protein co-treated with FLI1 protein co-treated with ERG protein co-treated with CEBPB protein co-treated with MYB protein] results in increased expression of FCGR2B mRNA] (PMID 25982114)
- the compound inhibits the reaction [[SP11 protein co-treated with FLI1 protein co-treated with ERG protein co-treated with CEBPB protein co-treated with MYB protein] results in increased expression of PECAM1 mRNA] (PMID 25982114)
- the compound inhibits the reaction [[INS1 protein co-treated with Dexamethasone co-treated with 1-Methyl-3-isobutylxanthine] results in increased expression of CFD mRNA] (PMID 26972250)
- the compound inhibits the reaction [IL3 protein results in increased expression of CISH mRNA] (PMID 25769527)
- the compound inhibits the reaction [Lipopolysaccharides results in increased expression of CLEC2D mRNA] (PMID 25890327)
- the compound inhibits the reaction [Lipopolysaccharides results in increased expression of CLEC4D mRNA] (PMID 25890327)
- the compound inhibits the reaction [Lipopolysaccharides results in increased expression of CMPK2 mRNA] (PMID 25890327)
- the compound inhibits the reaction [Carbon Tetrachloride results in increased expression of COL1A1 mRNA] (PMID 26644586)
- the compound inhibits the reaction [Lipopolysaccharides results in increased expression of CSF1 mRNA] (PMID 25890327)
- the compound inhibits the reaction [[KRAS mutant form co-treated with TRP53 mutant form] results in increased expression of CSF2 protein] (PMID 26390243)
- the compound inhibits the reaction [[KRAS mutant form co-treated with TRP53 mutant form] results in increased expression of CSF3 protein] (PMID 26390243)
- the compound inhibits the reaction [TNFSF11 protein results in increased expression of CTSK mRNA] (PMID 24799421)
- the compound inhibits the reaction [Lipopolysaccharides results in increased expression of CX3CL1 mRNA] (PMID 26582142)
- the compound inhibits the reaction [Lipopolysaccharides results in increased expression of CXCL10 mRNA] (PMID 25890327)
- the compound inhibits the reaction [Lipopolysaccharides results in increased expression of CXCL3 mRNA] (PMID 26582142)
- the compound inhibits the reaction [Lipopolysaccharides results in increased expression of CXCL9 mRNA] (PMID 26582142)
- the compound inhibits the reaction [IFNB1 protein results in increased expression of EIF2AK2 mRNA] (PMID 23589332)
- the compound inhibits the reaction [[INS1 protein co-treated with Dexamethasone co-treated with 1-Methyl-3-isobutylxanthine] results in increased expression of FABP4 mRNA] (PMID 26972250)
- the compound inhibits the reaction [Rosiglitazone promotes the reaction [[INS1 protein co-treated with Dexamethasone co-treated with 1-Methyl-3-isobutylxanthine] results in increased expression of FABP4 mRNA]] (PMID 26972250)
- the compound inhibits the reaction [Dexamethasone results in increased expression of FBXO32 mRNA] (PMID 23752591)
- [the compound co-treated with TNFSF11 protein] results in decreased expression of FOS mRNA (PMID 24799421)
- the compound promotes the reaction [IL3 protein results in increased expression of FOS mRNA] (PMID 25769527)
- the compound inhibits the reaction [GLI2 protein results in increased expression of GLI1 mRNA] (PMID 24973920)
- the compound inhibits the reaction [SUFU gene mutant form results in increased expression of GLI1 mRNA] (PMID 24973920)
- the compound inhibits the reaction [SUFU gene mutant form results in increased expression of GLI1 protein] (PMID 24973920)
- the compound inhibits the reaction [SUFU gene mutant form results in increased expression of GLI2 mRNA] (PMID 24973920)
- the compound inhibits the reaction [Lipopolysaccharides results in increased expression of GPR84 mRNA] (PMID 25890327, 26582142)
- the compound inhibits the reaction [Lipopolysaccharides results in increased expression of HELZ2 mRNA] (PMID 25890327)
- the compound inhibits the reaction [Lipopolysaccharides results in increased expression of HP mRNA] (PMID 25890327)
- the compound inhibits the reaction [Lipopolysaccharides results in increased expression of IFI203 mRNA] (PMID 25890327)
- the compound inhibits the reaction [IFNB1 protein promotes the reaction [NELFA protein binds to IFIT1 promoter]] (PMID 23589332)
- the compound inhibits the reaction [IFNB1 protein promotes the reaction [POLR2A protein binds to IFIT1 gene]] (PMID 23589332)
- the compound inhibits the reaction [IFNB1 protein promotes the reaction [POLR2A protein binds to IFIT1 promoter]] (PMID 23589332)
- the compound inhibits the reaction [IFNB1 protein promotes the reaction [POLR2A protein modified form binds to IFIT1 gene]] (PMID 23589332)
- the compound inhibits the reaction [IFNB1 protein promotes the reaction [SUPT5H protein binds to IFIT1 promoter]] (PMID 23589332)
- the compound inhibits the reaction [IFNB1 protein results in increased expression of IFIT1 mRNA] (PMID 23589332)
- the compound inhibits the reaction [Lipopolysaccharides results in increased expression of IFIT1 mRNA] (PMID 25890327)
- the compound inhibits the reaction [Lipopolysaccharides results in increased expression of IFIT2 mRNA] (PMID 25890327)
- the compound inhibits the reaction [IFNB1 protein promotes the reaction [NELFA protein binds to ISG15 promoter]] (PMID 23589332)
- the compound inhibits the reaction [IFNB1 protein promotes the reaction [NELFA protein binds to MX1 promoter]] (PMID 23589332)
- the compound inhibits the reaction [IFNB1 protein promotes the reaction [POLR2A protein binds to ISG15 gene]] (PMID 23589332)
- the compound inhibits the reaction [IFNB1 protein promotes the reaction [POLR2A protein binds to ISG15 promoter]] (PMID 23589332)
- the compound inhibits the reaction [IFNB1 protein promotes the reaction [POLR2A protein binds to MX1 gene]] (PMID 23589332)
- the compound inhibits the reaction [IFNB1 protein promotes the reaction [POLR2A protein binds to MX1 promoter]] (PMID 23589332)
- the compound inhibits the reaction [IFNB1 protein promotes the reaction [POLR2A protein modified form binds to ISG15 gene]] (PMID 23589332)
- the compound inhibits the reaction [IFNB1 protein promotes the reaction [POLR2A protein modified form binds to MX1 gene]] (PMID 23589332)
- the compound inhibits the reaction [IFNB1 protein promotes the reaction [SUPT5H protein binds to ISG15 promoter]] (PMID 23589332)
- the compound inhibits the reaction [IFNB1 protein promotes the reaction [SUPT5H protein binds to MX1 promoter]] (PMID 23589332)
- the compound inhibits the reaction [IFNB1 protein results in increased expression of ISG15 mRNA] (PMID 23589332)
- the compound inhibits the reaction [IFNB1 protein results in increased expression of MX1 mRNA] (PMID 23589332)
- the compound inhibits the reaction [IFNB1 protein results in increased expression of OAS1A mRNA] (PMID 23589332)
- the compound inhibits the reaction [IFNB1 protein results in increased expression of STAT1 mRNA] (PMID 23589332)
- the compound inhibits the reaction [[lipopolysaccharide, Escherichia coli O111 B4 co-treated with IFNG protein] results in increased expression of IL10 protein] (PMID 23420887)
- the compound inhibits the reaction [Lipopolysaccharides results in increased expression of IGTP mRNA] (PMID 25890327)
- the compound inhibits the reaction [lipopolysaccharide, Escherichia coli O111 B4 results in increased expression of IL10 mRNA] (PMID 24799421)
- the compound inhibits the reaction [lipopolysaccharide, Escherichia coli O111 B4 results in increased expression of IL10 protein] (PMID 23420887)
- the compound inhibits the reaction [Lipopolysaccharides results in increased expression of IL10RA mRNA] (PMID 26582142)
- the compound inhibits the reaction [Lipopolysaccharides results in increased expression of IL13RA1 mRNA] (PMID 26582142)
- the compound inhibits the reaction [Lipopolysaccharides results in increased expression of IL15RA mRNA] (PMID 26582142)
- the compound inhibits the reaction [Imiquimod results in increased expression of IL17A mRNA] (PMID 26149470)
- the compound inhibits the reaction [Imiquimod results in increased secretion of IL17A protein] (PMID 26149470)
- SR 1078 inhibits the reaction [the compound inhibits the reaction [Imiquimod results in increased expression of IL17A mRNA]] (PMID 26149470)
- SR 1078 inhibits the reaction [the compound inhibits the reaction [Imiquimod results in increased secretion of IL17A protein]] (PMID 26149470)
- the compound inhibits the reaction [lipopolysaccharide, Escherichia coli O111 B4 results in increased expression of IL18 mRNA] (PMID 24799421)
- the compound inhibits the reaction [Lipopolysaccharides results in increased expression of IL18 mRNA] (PMID 26582142)
- the compound inhibits the reaction [Lipopolysaccharides results in increased expression of IL18BP mRNA] (PMID 26582142)
- the compound inhibits the reaction [[KRAS mutant form co-treated with TRP53 mutant form] results in increased expression of IL1A protein] (PMID 26390243)
- the compound inhibits the reaction [Lipopolysaccharides results in increased expression of IL1A mRNA] (PMID 25890327, 26582142)
- the compound inhibits the reaction [Lipopolysaccharides results in increased secretion of IL1A protein] (PMID 26582142)
- the compound inhibits the reaction [[KRAS mutant form co-treated with TRP53 mutant form] results in increased expression of IL1B protein] (PMID 26390243)

Compound: (+)-JQ1 compound (MeSH C561695)
